A biochemical reaction

Equation
Hydroxylamine + 3 Ferricytochrome c <=> Nitric oxide + 3 Ferrocytochrome c + 3 H+

Compounds
- H+ (C00080, H)
- Ferricytochrome c (C00125, C42H44FeN8O8S2R4)
- Ferrocytochrome c (C00126, C42H44FeN8O8S2R4)
- Hydroxylamine (C00192, NH3O)
- Nitric oxide (C00533, NO)

Substrate-product pairs
- Ferricytochrome c / Ferrocytochrome c (RC00016)
- Hydroxylamine / Nitric oxide (RC03069)

This reaction is hydroxylamine:ferricytochrome-c oxidoreductase (nitric acid-forming).
KEGG reaction R10165

Enzymes
- hydroxylamine oxidase (EC 1.7.2.9)

Cross-references
- RHEA: 45039
